NUP157 (SGD:S000000907)
Organism: Saccharomyces cerevisiae S288C
Type: Gene Ontology causal activity model

Annotated activities:
- NUP157 has DNA binding [PMID 24062435]
- NUP157 has RNA binding [PMID 24062435]
- NUP157 acts in nuclear pore complex assembly [PMID 19414608]
- NUP157 acts in post-transcriptional tethering of RNA polymerase II gene DNA at nuclear periphery [PMID 20932479]
- NUP157 acts in transcription-dependent tethering of RNA polymerase II gene DNA at nuclear periphery [PMID 20098417]
- NUP157 has structural constituent of nuclear pore [PMID 19414608]
Other statements:
- NUP157 (part of nuclear pore inner ring) [PMID 18046406]
- NUP157 (part of nuclear pore) [PMID 10684247]